MNXR152946: Aldehyde dehydrogenase (phenylacetaldehyde, NAD)

Reaction: NADH + 2 H(+) + 2-phenylacetate = 2-phenylacetaldehyde + NAD(+) + H2O
Mass and charge balanced.
EC numbers: 1.2.1.19 (aminobutyraldehyde dehydrogenase); 1.2.1.3 (aldehyde dehydrogenase (NAD(+))); 1.2.1.39 (phenylacetaldehyde dehydrogenase); 1.2.1.5 (aldehyde dehydrogenase [NAD(P)(+)])

The same reaction in each source database:
- BiGG ALDD19xr (Aldehyde dehydrogenase (phenylacetaldehyde, NAD)): 2 H+ + Nicotinamide adenine dinucleotide - reduced + Phenylacetic acid = H2O H2O + Nicotinamide adenine dinucleotide + Phenylacetaldehyde
- BiGG r0546 (Phenylacetaldehyde:NAD+ oxidoreductase Phenylalanine metabolism / Styrene degradation): 2 H+ + Nicotinamide adenine dinucleotide - reduced + Phenylacetic acid = H2O H2O + Nicotinamide adenine dinucleotide + Phenylacetaldehyde
- KEGG R02536 (phenylacetaldehyde:NAD+ oxidoreductase): Phenylacetaldehyde + NAD+ + H2O <=> Phenylacetic acid + NADH + H+
- MetaCyc PHENDEHYD-RXN: phenylacetaldehyde + H2O + NAD+ <=> phenylacetate + NADH + 2 H+
- Rhea 21392: 2-phenylacetaldehyde + NAD(+) + H2O = 2-phenylacetate + NADH + 2 H(+)
- SABIO-RK 2456: NAD+ + H2O + Phenylacetaldehyde = NADH + H+ + Phenylacetic acid
- ModelSEED rxn20533 (phenylacetaldehyde:NAD+ oxidoreductase; PHENDEHYD-RXN.m; phenylacetaldehyde dehydrogenase): H2O + NAD + alpha-Tolualdehyde = NADH + 2 H+ + Phenylacetic acid
- VMH r0545: Water + Nicotinamide adenine dinucleotide + phenylacetaldehyde => 2 h + Nicotinamide adenine dinucleotide - reduced + phenylacetate
- VMH r0546: Water + Nicotinamide adenine dinucleotide + phenylacetaldehyde => 2 h + Nicotinamide adenine dinucleotide - reduced + phenylacetate
